perfluorohexanesulfonic acid
Gallus gallus, Comparative Toxicogenomics Database, MeSH C471071

Perfluorohexanesulfonic acid results in decreased expression of mRNA:
- ASB9, C2ORF40, CADM1, CALB2, CBLN4, CCDC173, CCN3, CLDN11, COL3A1, CPM, DSP, FAM84A, FN1, FOXC2, GCHFR, HES6, LUM, MGP, MOXD1, MSN, MXRA8, NPC2, PDS5A, PTBP1, PTGDS, SERPINH1, SFRP2, SLC13A3, SLC16A12, SLC19A1, TMED10, TRPC3, TSPO, TWIST1, VIM, WNT5A, ZIC2 (PMID 22790973)
- TTR (PMID 21212296)

Perfluorohexanesulfonic acid results in increased expression of mRNA:
- ATP10A, FGGY, GGT1, HS6ST2, PGBD5, PIK3R1 (PMID 22790973)
- CYP3A7, DIO2, POU2F1 (PMID 22302310)
- DIO3, NRGN (PMID 21212296)
